Pathway figure: Schematic model demonstrating how PTH signaling leads to changes in SOST and RANKL expression in osteocytes
Paper: Parathyroid Hormone Signaling in Osteocytes. Marc N Wein. JBMR Plus. 2018 Jan;2(1):22-30. PMC6124166, F1
Text mining of the figure suggests these Homo sapiens genes: PTH, SIK2, HDAC4, HDAC5, CRTC2, MEF2C, SOST, TH
Text mining of the figure suggests these Mus musculus genes: Pth, Sik2, Hdac4, Crtc2, Mef2c, Sost, Th

Caption: Schematic model demonstrating how PTH signaling leads to changes in SOST and RANKL expression in osteocytes. Salt‐inducible kinase 2 (SIK2) is a constitutively active kinase that normally phosphorylates substrates, including HDAC4/5 and CRTC2. When phosphorylated, these SIK2 substrates localize to the cytoplasm due to retention by 14‐3‐3 chaperone proteins. PTH induces protein kinase A activation, which phosphorylates and inhibits SIK2 and leads to reductions in SIK substrate phosphorylation and their subsequent nuclear translocation. In the nucleus, HDAC4/5 inhibit MEF2C‐driven SOST expression, and CRTC2 potentiates CREB‐driven RANKL transcription. Because PTH inhibits SIK2 action, small molecule SIK inhibitors such as YKL‐05‐099 mimic the effects of PTH in a cyclic AMP‐independent manner. Future studies are needed to assess whether additional PTH‐regulated SIK substrates exist and to determine the role of PTH‐dependent SIK2‐independent pathways in osteocytic responses to parathyroid hormone. It is not currently known if this pathway also participates in PTH/PTHrP‐driven osteocytic perilacunar remodeling.
